L-lysyl-[glycine-cleavage complex H protein] (cpd42023) in ModelSEED biochemistry

Formed in:
- (R)-N(6)-lipoyl-L-lysyl-[glycine-cleavage complex H protein] + L-lysyl-[lipoyl-carrier protein] <=> L-lysyl-[glycine-cleavage complex H protein] + (R)-N(6)-lipoyl-L-lysyl-[lipoyl-carrier protein] (rxn49061)
- L-lysyl-[lipoyl-carrier protein] + N(6)-octanoyl-L-lysyl-[glycine-cleavage complex H protein] <=> L-lysyl-[glycine-cleavage complex H protein] + N(6)-octanoyl-L-lysyl-[lipoyl-carrier protein] (rxn49337)